Organism: Bos taurus
Type: enzyme
EC: 2.1.2.1
General function: Amino acid transport and metabolism
Specific function: Interconversion of serine and glycine.

## Reactions
3-Hydroxy-N6,N6,N6-trimethyl-L-lysine => Glycine + 4-Trimethylammoniobutanal
L-Serine + Tetrahydrofolic acid <=> Glycine + 5,10-Methylene-THF + Water
Tetrahydrofolic acid + L-Serine => 5,10-Methylene-THF + Glycine + Water

## Associated metabolites
Glycine; L-Serine; Pyridoxal 5'-phosphate; 5,10-Methylene-THF; Tetrahydrofolic acid

## Pathways
One-carbon metabolism; Tetrahydrofolate interconversion

Protein: Serine hydroxymethyltransferase, cytosolic (gene SHMT1, UniProt Q5E9P9, BMDBP00087)